Pathway figure: Anaerobic catabolism of cholesterol, in Sterolibacterium denitrificans, and testosterone, in Steroidobacter denitrificans, by the 2,3-seco pathway
Paper: Steroids as Environmental Compounds Recalcitrant to Degradation: Genetic Mechanisms of Bacterial Biodegradation Pathways. Elías R. Olivera, et al. Genes (Basel). 2019 Jul;10(7):512. PMC6678751, F10

Caption: Anaerobic catabolism of cholesterol, in Sterolibacterium denitrificans, and testosterone, in Steroidobacter denitrificans, by the 2,3-seco pathway. Putative points of convergence between both metabolic mechanisms are also suggested.
